Acetyl-CoA biosynthesis in Pseudomonas aeruginosa (strain UCBPP-PA14)

Class: Metabolic intermediate biosynthesis

Sub-pathway: acetyl-CoA from acetate
Step 1 of 2: Acetate kinase, gene ackA (PA14_53470), UniProt Q02HZ4, EC 2.7.2.1
  acetate + ATP = acetyl phosphate + ADP [RHEA:11352]
  Cofactors: Mg(2+), Mn(2+)
  Location: Cytoplasm
  Function: Catalyzes the formation of acetyl phosphate from acetate and ATP. Can also catalyze the reverse reaction.
  Evidence for the pathway: by sequence model
